AT1G49800
Organism: Arabidopsis thaliana

Receptors in cell-cell communication lists:
- AT1G72180: listed by PlantPhoneDB; from literature
- XIP1: listed by PlantPhoneDB; from literature